EC 1.14.13.22, cyclohexanone monooxygenase (SABIO-RK enzyme)
Other names: cyclohexanone,NADPH:oxygen oxidoreductase (lactone-forming); cyclohexanone 1,2-monooxygenase; cyclohexanone oxygenase; cyclohexanone:NADPH:oxygen oxidoreductase (6-hydroxylating, 1,2-lactonizing)
Class: Oxidoreductases > Acting on paired donors with incorporation of molecular oxygen > With NADH or NADPH as one donor, and incorporation of one atom of oxygen

Reactions measured:
- H+ + NADPH + O2 + Cyclohexanone <-> H2O + NADP+ + 6-Hexanolide
- H+ + NADPH + 2-Hydroxycyclohexan-1-one <-> NADP+ + 1-Oxa-2-oxo-3-hydroxycycloheptane
- NADH + H+ + O2 + Cyclohexanone <-> NAD+ + H2O + 6-Hexanolide